Neoisostegane
KEGG compound C10707

## Properties
Formula: C23H26O7
Exact mass: 414.1679
Mol weight: 414.45

## Classification
Phytochemical compounds > Phenylpropanoids > Lignans > Lignans

## Cross-references
CAS: 87084-98-8
PubChem: 12890
ChEBI: 7505
KNApSAcK: C00002613
J-GLOBAL: J2.783.532E
